Transcription factor: ZBTB44 (zinc finger and BTB domain containing 44)
Species: Homo sapiens
Database: CollecTRI
Content: signed transcription factor to target gene interactions collected from curated and text-mined resources

Targets with no sign in the literature, counted as activated by default (1):
- CDKN2A (cyclin dependent kinase inhibitor 2A): HTRI; PMID 19340300
